# Protiofate (INN)
KEGG drug D07216

## Properties
- Formula: C12H16O6S
- Exact mass: 288.0668
- Mol weight: 288.32

## Efficacy
- Antifungal

## Classification
- Anatomical Therapeutic Chemical (ATC) classification > G GENITO URINARY SYSTEM AND SEX HORMONES > G01 GYNECOLOGICAL ANTIINFECTIVES AND ANTISEPTICS > G01A ANTIINFECTIVES AND ANTISEPTICS, EXCL. COMBINATIONS WITH CORTICOSTEROIDS > G01AX Other antiinfectives and antiseptics > G01AX13 Protiofate

## Comment
- ATC code: G01AX13

## Cross-references
- CAS: 58416-00-5
- PubChem: 51091554
- LigandBox: D07216
- J-GLOBAL: J10.304G
